Reaction: 1 2 Diacyl sn glycerol nC182d9d12 (MNXM1092761) [side 1] = 1 2 Diacyl sn glycerol nC182d9d12 (MNXM1092761) [side 2]
Mass and charge balanced. Transport between compartments.
Compounds:
- 1 2 Diacyl sn glycerol nC182d9d12 (MNXM1092761; biggM:dag182d9d12)

The same reaction in each source database:
- BiGG: 1 2 Diacyl sn glycerol  nC182d9d12 [model boundary] = 1 2 Diacyl sn glycerol  nC182d9d12 [extracellular]

Names: 1 2 Diacyl sn glycerol nC182d9d12 exchange

Source identifiers: BiGG EX_dag182d9d12_e
MetaNetX MNXR156741
